Curated chemical-gene interactions, Comparative Toxicogenomics Database
Organism: Rattus norvegicus

The compound results in decreased activity of protein:
- Kcnma1 (PMID 16129789)

Interactions in context:
- the compound inhibits the reaction [Estradiol results in increased secretion of PRL protein] (PMID 40070087)

Effects on cell and tissue processes:
- the compound inhibits the reaction [[Estradiol results in increased positive regulation of prolactin secretion] which results in increased secretion of PRL protein], in Plasma (PMID 40070087)
- Chlorisondamine inhibits the reaction [the compound results in decreased regulation of blood pressure], in Tail, Arteries (PMID 6707926)
- Domperidone inhibits the reaction [the compound results in decreased regulation of blood pressure], in Tail, Arteries (PMID 6707926)
- Haloperidol inhibits the reaction [the compound results in decreased regulation of blood pressure], in Tail, Arteries (PMID 6707926)
- the compound results in decreased regulation of blood pressure, in Tail, Arteries (PMID 6707926)
- Sulpiride inhibits the reaction [the compound results in decreased regulation of blood pressure], in Tail, Arteries (PMID 6707926)
- Atenolol inhibits the reaction [the compound results in decreased regulation of heart rate], in Heart (PMID 6707926)
- Domperidone inhibits the reaction [the compound results in decreased regulation of heart rate], in Heart (PMID 6707926)
- Idazoxan inhibits the reaction [the compound results in decreased regulation of heart rate], in Heart (PMID 6707926)
- methylatropine inhibits the reaction [the compound results in decreased regulation of heart rate], in Heart (PMID 6707926)
- the compound results in decreased regulation of heart rate, in Heart (PMID 6707926)
- Phentolamine inhibits the reaction [the compound results in decreased regulation of heart rate], in Heart (PMID 6707926)
- Sulpiride inhibits the reaction [the compound results in decreased regulation of heart rate], in Heart (PMID 6707926)
- the compound affects regulation of membrane potential, in Pulmonary Artery, Myocytes, Smooth Muscle (PMID 16129789)
- the compound affects regulation of monoatomic ion transmembrane transporter activity, in Pulmonary Artery, Myocytes, Smooth Muscle (PMID 16129789)
- the compound promotes the reaction [Oxygen deficiency results in increased vasoconstriction], in Lung, Blood Vessels (PMID 16129789)
- the compound results in increased vasoconstriction, in Pulmonary Artery (PMID 16129789)

Compound: Pergolide (MeSH D010479)
